# Gata1-Fog1-MeCP1 complex

Organism: Mus musculus
Source: CORUM
Purification: coimmunoprecipitation
Reference: PMID 15920471

Experiments strongly suggest that GATA-1, FOG-1 and MeCP1 form the repressive complex responsible for GATA-2 silencing.

Subunits (13):
- Mta3 (metastasis associated 3): Metastasis-associated protein MTA3
- Hdac1 (histone deacetylase 1): Histone deacetylase 1
- Gata1 (GATA binding protein 1): Erythroid transcription factor
- Zfpm1 (zinc finger protein, multitype 1): Zinc finger protein ZFPM1
- Chd4 (chromodomain helicase DNA binding protein 4): Chromodomain-helicase-DNA-binding protein 4
- Mbd2 (methyl-CpG binding domain protein 2): Methyl-CpG-binding domain protein 2
- Rbbp7 (retinoblastoma binding protein 7, chromatin remodeling factor): Histone-binding protein RBBP7
- Gatad2b (GATA zinc finger domain containing 2B): Transcriptional repressor p66-beta 
- Mbd3 (methyl-CpG binding domain protein 3): Methyl-CpG-binding domain protein 3 
- Rbbp4 (retinoblastoma binding protein 4, chromatin remodeling factor): Histone-binding protein RBBP4
- Mta1 (metastasis associated 1): Metastasis-associated protein MTA1
- Hdac2 (histone deacetylase 2): Histone deacetylase 2
- Mta2 (metastasis-associated gene family, member 2): Metastasis-associated protein MTA2 

Functions: DNA topological change; negative regulation of transcription, DNA-templated; chromosome organization; nucleus
